BotCYP, Cytochrome P450 (MITE MITE0000044; uniprot K4MJU2, genpept AFV25487.2)

Organism: Streptomyces sp. BC16019
Cluster: bottromycin A2 (MIBiG BGC0000469)
Cofactors: Heme, Fe

Reaction 1: decarboxylation, oxidation. P450-catalyzed oxidative decarboxylation of terminal thiazoline of bottromycin precursor in Streptomyces sp. BC16019
  CC(C)[C@@H]1NC(=O)[C@@H]2[C@H](C)CCN2C(=O)CN/C(=N\[C@H](C(=O)N[C@H](C(=O)N[C@H](CC(=O)O)C2=N[C@H](C(=O)O)CS2)[C@@H](C)c2ccccc2)C(C)(C)C)[C@H](C(C)(C)C)NC1=O => CC(C)[C@@H]1NC(=O)[C@@H]2[C@H](C)CCN2C(=O)CN/C(=N\[C@H](C(=O)N[C@H](C(=O)N[C@H](CC(=O)O)c2nccs2)[C@@H](C)c2ccccc2)C(C)(C)C)[C@H](C(C)(C)C)NC1=O (P450-catalyzed oxidative decarboxylation of terminal thiazoline of bottromycin precursor.) [intermediate]
  reaction SMARTS: [#6:47]-[#6@H:18](\[#7:17]=[#6:16]-1/[#7:15]-[#6:14]-[#6:12](=[O:13])-[#7:11]-2-[#6:10]-[#6:9]-[#6@@H:7](-[#6:8])-[#6@H:6]-2-[#6:4](=[O:5])-[#7:3]-[#6@@H:2](-[#6:1])-[#6:50](=[O:51])-[#7:49]-[#6@H:48]-1-[#6:52])-[#6:19](=[O:20])-[#7:21]-[#6@@H:22](-[#6@@H:23](-[#6:24])-[c:25]1[c:26][c:27][c:28][c:29][c:30]1)-[#6:31](=[O:32])-[#7:33]-[#6@H:34](-[#6:35]-[#6:36](-[#8:37])=[O:38])-[#6:39]-1=[#7:40]-[#6@@H:41](-[#6:42]-[#16:43]-1)-[#6:44](-[#8H:45])=[O:46]>>[#6:47]-[#6@H:18](\[#7:17]=[#6:16]-1/[#7:15]-[#6:14]-[#6:12](=[O:13])-[#7:11]-2-[#6:10]-[#6:9]-[#6@@H:7](-[#6:8])-[#6@H:6]-2-[#6:4](=[O:5])-[#7:3]-[#6@@H:2](-[#6:1])-[#6:50](=[O:51])-[#7:49]-[#6@H:48]-1-[#6:52])-[#6:19](=[O:20])-[#7:21]-[#6@@H:22](-[#6@@H:23](-[#6:24])-[c:25]1[c:26][c:27][c:28][c:29][c:30]1)-[#6:31](=[O:32])-[#7:33]-[#6@H:34](-[#6:35]-[#6:36](-[#8:37])=[O:38])-[c:39]1[n:40][c:41][c:42][s:43]1
  evidence: Heterologous expression; doi:10.1021/jacs.0c10361

References: doi:10.1021/jacs.0c10361, doi:10.1039/d0np00097c